Pathway figure: Lactobacillus plantarum Gives Drosophila the Grow Signal
Paper: Lactobacillus plantarum Gives Drosophila the Grow Signal. John Tower. Cell Metab. ;14(3):283-284. PMC3172578, Figure 1
Candidate Drosophila melanogaster genes, from OCR of the figure and alias matching: InR, Tsc1, pg, tor, mTor

Caption: Components shown by Storelli et al to regulate (or correlate with) the growth-promoting effects of L.p. are indicated in blue. Increased larval growth rate and altered InR and E74B gene expression indicate increased systemic signaling by the growth-promoting hormones insulin-like peptides and ecdysone, respectively. Over-expression of the TOR inhibitors TSC1,2 in either fat-body or prothoracic gland (PG) blocked the growth-promoting effect of L.p., indicating a requirement for the TOR nutrient sensing pathway in each of these tissues. The model involves significant inter-tissue signaling: L.p. and dietary protein in the gut lumen signal through the intestinal epithelium to the internal tissues, most likely by increasing circulating titers of amino acids. The Slimfast amino acid transporter transduces this signal to increase TOR signaling in the fat body. The fat-body releases an as-yet-unclear signal (indicated by question mark) that causes specialized brain cells to release insulin-like peptides. The PG receives an unknown signal (perhaps increased circulating amino acid titers?) that stimulates TOR signaling and the secretion of ecdysone. Because L.p. increased larval growth rate without affecting the size of the resultant flies, it suggests that the increased rate of larval growth produced by the fat-body and systemic insulin-like signaling is balanced by an increased rate of transition through developmental stages stimulated by the PG and ecdysone. These results underscore the importance of inter-tissue signaling in coordinating growth and metabolism in response to diet and microbiota.
